Pathway figure: BEVs modulate the proliferation phase of wound healing
Paper: Bacterial extracellular vesicles as bioactive nanocarriers for wound treatment. Yejiao Shi, et al. Acta Pharm Sin B. 2026 Mar;16(3). PMC13031071, F7

Caption: BEVs modulate the proliferation phase of wound healing. (A) The L. reuteri derived BEVs embedding inside a hydrogel, delivering intrinsic miRNA to activate the HIF-1 pathway for promoting angiogenesis. Adapted with permission from Ref. 88. Copyright 2025, American Chemical Society. (B) The photosynthetic bacteria derived BEVs and BNVs deliver LPC to activate the PI3K/AKT/EGFR pathway for promoting angiogenesis and proliferation. Adapted with permission from Ref. 89. Copyright 2024, KeAi Publishing. (C) The L. rhamnosus GG derived BEVs delivering intrinsic miR-21-5p to activate pAKT/HIF1 pathway for promoting proliferation and migration of HUVEC and HaCat. Adapted with permission from Ref. 93. Copyright 2024, Springer. Figure was created by https://app.biorender.com/. LPC, lysophosphatidylcholine; BNVs, bacterial nanovesicles
